Lac Operon (SBML model, repository sybila/bn-ck-analysis)

Publication: PMID 21563979

Our model includes the two main glucose control mechanisms of catabolite repression and inducer exclusion. We show that this Boolean model is capable of predicting the ON and OFF steady states and bistability. Further, we present a reduced model which shows that lac mRNA and lactose form the core of the lac operon, and that this reduced model exhibits the same dynamics.

Compartments: extracellular; cytosol

Species
- Le [extracellular]: symbol S_2; fixed. extracellular lactose at high concentrations
- Ge [extracellular]: symbol S_3; fixed. extracellular glucose
- Lem [extracellular]: symbol S_8; fixed. extracellular lactose at medium concentrations
- Am [cytosol]: symbol S_1; initial 0; levels 0-1. allolactose at medium concentrations
- B [cytosol]: symbol S_4; initial 0; levels 0-1. lac b-galactosidase Gene Name: lacZ UniProt ID: P00722 Gene ID: 945006
- L [cytosol]: symbol S_5; initial 0; levels 0-1. internal lactose at high concentrations
- Lm [cytosol]: symbol S_6; initial 0; levels 0-1. internal lactose in medium levels
- M [cytosol]: symbol S_7; initial 0; levels 0-1. lac mRNA
- Rm [cytosol]: symbol S_9; initial 0; levels 0-1. lac operon repressor protein at medium concentrations Gene Name: lacI UniProt ID: P03023 Gene ID: 945007
- A [cytosol]: symbol S_10; initial 0; levels 0-1. allolactose at high concentrations
- C [cytosol]: symbol S_11; initial 0; levels 0-1. CAP (also known as CRP: cAMP receptor protein) Gene Name: crp UniProt ID: P0ACJ8 Gene ID: 947867
- R [cytosol]: symbol S_12; initial 0; levels 0-1. Gene Name: lacI lac operon repressor protein at high concentrations UniProt ID: P03023 Gene ID: 945007
- P [cytosol]: symbol S_13; initial 0; levels 0-1. lac permease Gene: lacY UniProt ID: P02920 Gene ID: ID: 949083

Logical rules
- Am [cytosol]: level 1 if S_6 = 1 or S_5 = 1; otherwise 0
   inputs: L [cytosol] (activates), Lm [cytosol] (activates)
   Internal lactose, at medium or high concentrations, is needed for the formation of allolactose. The conversion of lactose to allolactose is being preformed by a basal level of beta-galactosidase proteins, not shown in this model.
- B [cytosol]: level 1 if S_7 = 1; otherwise 0
   inputs: M [cytosol] (activates)
   Translation of the lac mRNA later gives rise to b-galactosidase.
- L [cytosol]: level 1 if S_2 = 1 and S_13 = 1 and not (S_3 = 1); otherwise 0
   inputs: P [cytosol] (activates), Ge [extracellular] (inhibits), Le [extracellular] (activates)
   The presence of extracellular glucose inhibits the uptake of lactose into the cell. Lac permease, with the presence of extracellular lactose, leads to the presence of internal lactose.
- Lm [cytosol]: level 1 if S_8 = 1 and S_13 = 1 and not (S_3 = 1) or S_2 = 1 and not (S_3 = 1); otherwise 0
   inputs: P [cytosol] (activates), Ge [extracellular] (inhibits), Lem [extracellular] (activates), Le [extracellular] (activates)
   Lac permease, with the presence of extracellular lactose at a medium concentration, leads to the presence of internal lactose. The presence of extracelllular glucose inhibits the uptake of lactose into the cell. Extracellular lactose at a high concentration is able to enter the cell via diffusion or through the basal value of permeases in the cell membrane (not modeled).
- M [cytosol]: level 1 if S_11 = 1 and not (S_12 = 1 or S_9 = 1); otherwise 0
   inputs: Rm [cytosol] (inhibits), C [cytosol] (activates), R [cytosol] (inhibits)
   The lac repressor, at high and medium levels, inhibits transcription of the lac operon. CAP upregulates lac mRNA expression.
- Rm [cytosol]: level 1 if S_12 = 1 or not (S_12 = 1 or S_1 = 1 or S_10 = 1); otherwise 0
   inputs: R [cytosol] (activates), Am [cytosol] (inhibits), A [cytosol] (inhibits)
   The lac repressor is active at least at medium levels unless inhibited by allolactose (at high and medium concentrations) or if the lac repressor is already on.
- A [cytosol]: level 1 if S_5 = 1 and S_4 = 1; otherwise 0
   inputs: L [cytosol] (activates), B [cytosol] (activates)
   Internal lactose combined with beta-galactosidase produces allolactose.
- C [cytosol]: level 1 if not (S_3 = 1); otherwise 0
   inputs: Ge [extracellular] (inhibits)
   Extracellular glucose prevents the formation of CAP.
- R [cytosol]: level 1 if not (S_1 = 1 or S_10 = 1); otherwise 0
   inputs: Am [cytosol] (inhibits), A [cytosol] (inhibits)
   The lac repressor is active unless inhibited by allolactose (at high and medium concentrations).
- P [cytosol]: level 1 if S_7 = 1; otherwise 0
   inputs: M [cytosol] (activates)
   Translation of the lac mRNA later gives rise to lac permease.